MNXR123123: lipid IVA palmitoyltransferase

Reaction: a 1-lysophosphatidylcholine (MNXM1108089) + hepta-acyl lipid A (E. coli) (MNXM737467) = lipid A (E. coli) (MNXM4655) + a 1-hexadecanoyl-2-acyl-sn-glycero-3-phosphocholine (MNXM727588)
Not balanced or not checked.
Compounds:
- a 1-lysophosphatidylcholine (MNXM1108089; metacycM:2-Acylglycero-Phosphocholines), C9H19NO7P*, charge 0, SMILES [*]C(=O)O[C@H](CO)COP(=O)([O-])OCC[N+](C)(C)C
- hepta-acyl lipid A (E. coli) (MNXM737467; chebi:87048), C110H204N2O26P2, charge -4, SMILES CCCCCCCCCCCCCCCC(=O)O[C@H](CCCCCCCCCCC)CC(=O)N[C@H]1[C@@H](OP(=O)([O-])[O-])O[C@H](CO[C@@H]2O[C@H](CO)[C@@H](OP(=O)([O-])[O-])[C@H](OC(=O)C[C@@H](CCCCCCCCCCC)OC(=O)CCCCCCCCCCCCC)[C@H]2NC(=O)C[C@@H](CCCCCCCCCCC)OC(=O)CCCCCCCCCCC)[C@@H](O)[C@@H]1OC(=O)C[C@H](O)CCCCCCCCCCC
- lipid A (E. coli) (MNXM4655; chebi:134257), C94H174N2O25P2, charge -4, SMILES CCCCCCCCCCCCCC(=O)O[C@H](CCCCCCCCCCC)CC(=O)O[C@@H]1[C@@H](NC(=O)C[C@@H](CCCCCCCCCCC)OC(=O)CCCCCCCCCCC)[C@H](OC[C@H]2O[C@H](OP(=O)([O-])[O-])[C@H](NC(=O)C[C@H](O)CCCCCCCCCCC)[C@@H](OC(=O)C[C@H](O)CCCCCCCCCCC)[C@@H]2O)O[C@H](CO)[C@H]1OP(=O)([O-])[O-]
- a 1-hexadecanoyl-2-acyl-sn-glycero-3-phosphocholine (MNXM727588; chebi:77369), C25H49NO8P*, charge 0, SMILES [*]C(=O)O[C@H](COC(=O)CCCCCCCCCCCCCCC)COP(=O)([O-])OCC[N+](C)(C)C
EC numbers: 2.3.1.251 (lipid IVA palmitoyltransferase)

The same reaction in each source database:
- MetaCyc RXN0-1842: a 1-palmitoyl-2-acyl-sn-glycero-3-phosphocholine + lipid A (E. coli) => a hepta-acylated lipid A (E. coli) + a 1-lysophosphatidylcholine
